UBA6
Organism: Homo sapiens

Complexes listed under this subunit:
UBA6 x2 [PDB; PDB:7pvn]
UBA6 x2, UBD [PDB; PDB:7pyv]